Igfals (MGI:MGI:107973)
GO-CAM causal activity model. Organism: Mus musculus.

Annotated activities:
- Igfals has protein binding; input Pdcd6 [physical interaction: PMID 11591653]